Transcription factor: Trp73 (transformation related protein 73)
Species: Mus musculus
Database: TRRUST v2
Content: regulatory links found by sentence-based text mining and checked by hand

Activated targets (8):
- Bax (BCL2-associated X protein): PMID 15865927, 18421303
- Bbc3 (BCL2 binding component 3): PMID 15865927
- Cdkn1a (cyclin dependent kinase inhibitor 1A): PMID 18421303
- Foxo3 (forkhead box O3): PMID 10051583, 20564353
- Ngfr (nerve growth factor receptor (TNFR superfamily, member 16)): PMID 24190996
- Pmaip1 (phorbol-12-myristate-13-acetate-induced protein 1): PMID 20195489
- Psrc1 (proline/serine-rich coiled-coil 1): PMID 12082536
- Pten (phosphatase and tensin homolog): PMID 19173293

Repressed targets (1):
- Trp53 (transformation related protein 53): PMID 10894779, 12897129

Targets, direction not stated (10):
- Casp8ap2 (caspase 8 associated protein 2): PMID 21725362
- Cdkn1c (cyclin dependent kinase inhibitor 1C): PMID 16405903
- E2f1 (E2F transcription factor 1): PMID 19363520
- Gls2 (glutaminase 2 (liver, mitochondrial)): PMID 24121663
- Hey2 (hairy/enhancer-of-split related with YRPW motif 2): PMID 21074438
- Itch (itchy, E3 ubiquitin protein ligase): PMID 15678106
- Mdm2 (MDM2 proto-oncogene): PMID 15678106
- Nr3c1 (nuclear receptor subfamily 3, group C, member 1): PMID 17150106
- Pdgfrb (platelet derived growth factor receptor, beta polypeptide): PMID 15454570
- Tpt1 (tumor protein, translationally-controlled 1): PMID 18026135
